A biochemical reaction

Equation
L-Isoleucine + 2-Oxoglutarate + Oxygen <=> 3(1)-Hydroxy-L-isoleucine + Succinate + CO2

Compounds
- Oxygen (C00007, O2)
- CO2 (C00011, CO2)
- 2-Oxoglutarate (C00026, C5H6O5)
- Succinate (C00042, C4H6O4)
- L-Isoleucine (C00407, C6H13NO2)
- 3(1)-Hydroxy-L-isoleucine (C22300)

This reaction is L-isoleucine,2-oxoglutarate:oxygen oxidoreductase (31-hydroxylating).
KEGG reaction R12650

Enzymes
- L-isoleucine 31-dioxygenase (EC 1.14.11.74)
